MNXR113895: reaction in the MetaNetX namespace

Reaction: Paxillinol = Penitrem D
Not balanced or not checked.
Compounds:
- Paxillinol (MNXM1100345; chebi:181940), C27H35NO4, charge 0, SMILES CC(C)(O)[C@H]1O[C@H]2CC[C@@]3(C)[C@@](O)(CC[C@H]4CC5=C(NC6=C5C=CC=C6)[C@@]43C)C2=C[C@H]1O
- Penitrem D (MNXM1100348; chebi:138854), C37H45NO4, charge 0, SMILES C=C1CC2=CC=C3NC4=C5C3=C2[C@H]2[C@@H]1C[C@@H]2C(C)(C)O[C@H]5[C@@H]1CC[C@@]2(O)C3=C[C@@H](O)[C@@H](C(=C)C)O[C@H]3CC[C@]2(C)[C@@]41C

The same reaction in each source database:
- KEGG R10566: beta-Paxitriol <=> Penitrem D
- ModelSEED rxn40326: beta-Paxitriol = Penitrem D
